Relations of Homo sapiens H2BP2 in Comparative Toxicogenomics Database, through Pathway Commons

H2BP2 is affected by S-(1,2-dichlorovinyl)-L-cysteine [PMID 35811015]; lipopolysaccharide [PMID 35811015].